N-acyl-2-dehydroaromatic-amino-acid cyclase / N-acyl-aromatic-amino-acid desaturase
KEGG ortholog K29149
Symbol: trzS
EC: 6.1.3.2, 1.3.3.19
